# GTP-binding protein SAR1a (gene SAR1A, UniProt Q9NR31, HMDBP08573, locus 10q22.1); also called COPII-associated small GTPase

Organism: Homo sapiens
EC: 3.6.5.2
Location: Golgi apparatus; Endoplasmic reticulum
General function: Involved in GTP binding
Specific function: Involved in transport from the endoplasmic reticulum to the Golgi apparatus. Required to maintain SEC16A localization at discrete locations on the ER membrane perhaps by preventing its dissociation. SAR1A-GTP-dependent assembly of SEC16A on the ER membrane forms an organized scaffold defining endoplasmic reticulum exit sites (ERES)
Domains: Arf (PF00025)

## Associated metabolites
Guanosine triphosphate

## Gene Ontology
Component: cell part; intracellular
Function: nucleotide binding; gtp binding; guanyl ribonucleotide binding; guanyl nucleotide binding; purine nucleotide binding; binding
Process: protein transport; transport; establishment of localization; intracellular protein transport

## References
PMID 15489334, PMID 18669648, PMID 11230166, PMID 10871277, PMID 17005010